Pathway figure: Hypothetical scheme of the proposed mechanisms contributing to the induction of tolerance by SIT
Paper: PMC3071166
Possible Homo sapiens genes, matched automatically to the figure's text: CD4, TOE1, TFG
